# JKAMP
Type: protein
Organism: Homo sapiens
Identifier: Q9P055
Protein name: JNK1/MAPK8-associated membrane protein

Curated causal relations that act on it:
- RNF5 (E3 ubiquitin-protein ligase RNF5) down-regulates the activity of JKAMP by ubiquitination.
  Evidence (PMID 19269966; Homo sapiens, HEK-293 cell): RNF5 is a ubiquitin ligase anchored to the ER membrane implicated in ERAD via ubiquitination of misfolded proteins. This association results in Ubc13-dependent RNF5-mediated noncanonical ubiquitination of JAMP. This ubiquitination does not alter JAMP stability but rather inhibits its association with Rpt5 and p97.